Automatic matches of the figure's words to Homo sapiens gene names (unchecked): FANCD2, FANCI, FANCL, UBE2T

Caption: A covalent interstrand cross-link (ICL) (red) results in a stalled replication fork, which is recognized by the FA core complex (cyan), including the subunit FANCL (yellow) that has E3 Ubiquitin ligase activity. FANCL pairs with the E2 conjugating enzyme, Ube2T (orange), and together they monoubiquitinate FANCD2 and FANCI (purple), resulting in their localization to the DNA, and recruitment of downstream repair factors (green) that coordinate resolution of the lesion and the stalled replication fork.
Paper: Characterization of FANCL variants observed in patient cancer cells. Mark G. Frost, et al. Biosci Rep. 2020 Jun 26;40(6):BSR20191304. PMC7273913, F1
Pathway figure: Characterization of FANCL variants observed in patient cancer cells
